# Dimethyl ether
KEGG compound C11144
Also called: Methoxymethane; DME

Properties:
* Formula: C2H6O
* Exact mass: 46.0419
* Mol weight: 46.07

Cross-references:
* CAS: 115-10-6
* PubChem: 13326
* ChEBI: 28887
* PDB-CCD: 2F2[PDBj]
* NIKKAJI: J2.464C
